MNXR154398: R 3 Hydroxyacid Acyl CoA Synthetase Phenyl C40

Reaction: 3 Hydroxyphenylbutanoic acid + ATP + CoA = 3 Hydroxyphenylbutanoyl CoA + diphosphate + AMP
Not balanced or not checked.
Compounds:
- 3 Hydroxyphenylbutanoic acid (MNXM1092451; biggM:R_3hpba)
- ATP (MNXM3; chebi:30616), C10H12N5O13P3, charge -4, SMILES NC1=NC=NC2=C1N=CN2[C@@H]1O[C@H](COP(=O)([O-])OP(=O)([O-])OP(=O)([O-])[O-])[C@@H](O)[C@H]1O
- CoA (MNXM727276; chebi:57287), C21H32N7O16P3S, charge -4, SMILES CC(C)(COP(=O)([O-])OP(=O)([O-])OC[C@H]1O[C@@H](N2C=NC3=C2N=CN=C3N)[C@H](O)[C@@H]1OP(=O)([O-])[O-])[C@@H](O)C(=O)NCCC(=O)NCCS
- 3 Hydroxyphenylbutanoyl CoA (MNXM1092452; biggM:R_3hpbcoa)
- diphosphate (MNXM11; chebi:33019), HO7P2, charge -3, SMILES [H]OP(=O)([O-])OP(=O)([O-])[O-]
- AMP (MNXM728294; chebi:456215), C10H12N5O7P, charge -2, SMILES NC1=NC=NC2=C1N=CN2[C@@H]1O[C@H](COP(=O)([O-])[O-])[C@@H](O)[C@H]1O

The same reaction in each source database:
- BiGG ACSPHACP40 (R 3 Hydroxyacid Acyl CoA Synthetase Phenyl C40): AMP C10H12N5O7P + Diphosphate + 3 Hydroxyphenylbutanoyl CoA = ATP C10H12N5O13P3 + Coenzyme A + 3 Hydroxyphenylbutanoic acid
